EC 1.3.1.24: biliverdin reductase (BRENDA) (part 2 of 4)

Franklin, K.A.; Linley, P.J.; Montgomery, B.L.; Lagarias, J.C.; Thomas, B.; Jackson, S.D.; Terry, M.J. Misregulation of tetrapyrrole biosynthesis in transgenic tobacco seedlings expressing mammalian biliverdin reductase (2003), Plant J., 35, 717-728.
Organisms: Rattus norvegicus
Protein: expression in Nicotiana tabacum
Natural substrates and products: enzyme diverts tetrapyrrole metabolism toward heme synthesis while also reducing heme levels to de-repress synthesis of 5-aminolevulinic acid
Variants: expression of enzyme in Nicotiana tabacum, expression in dark-grown plants leads to reduced accumulation of protochlorophyllide and transcripts for the two committed enzymes for 5-aminolevulinic acid synthesis, enzyme dependent inhibition of chlorophyll biosynthesis in light-grown plants depends mainly on misregulated tetrapyrrole metabolism

Baranano, D.E.; Rao, M.; Ferris, C.D.; Snyder, S.H. Biliverdin reductase: a major physiologic cytoprotectant (2002), Proc. Natl. Acad. Sci. USA, 99, 16093-16098.
Organisms: Homo sapiens
Natural substrates and products: enzyme physiologically regenerates bilirubin in a catalytic cycle, providing antioxidant cytoprotection
Source tissue: HeLa cell

Lerner-Marmarosh, N.; Shen, J.; Torno, M.D.; Kravets, A.; Hu, Z.; Maines, M.D. Human biliverdin reductase: A member of the insulin receptor substrate family with serine/threonine/tyrosine kinase activity (2005), Proc. Natl. Acad. Sci. USA, 102, 7109-7114.
Organisms: Homo sapiens
Substrates and products: insulin receptor substrate-1 + NAD(P)H -> ? (the serine residues are targets for BVR phosphorylation)
Metals and ions: Mn2+ (acitvates BVR tyrosine kinase activity)
Activators (+): Insulin (increases BVR tyrosine autophosphorylation)
Inhibitors (-): Ca2+ (abolishes autophosphorylation of BVR); Mg2+ (abolishes autophosphorylation of BVR); Zn2+ (inhibitory to autophosphorylation of BVR, can not be overcome with Mn2+)
Variants: point mutations of serine residues in the kinase domain of the enzyme inhibits phosphotransferase activity
Cloning: into vector pcDNA3, transformed into Escherichia coli DH5alpha, pGEX-4T2/human BVR vector
Application: potential role in the insulin signaling pathway, BVR is both a substrate for insulin receptor tyrosine kinase activity and a kinase for serine phosphorylation of insulin receptor substrate 1
Names used: BVR

Liu, Y.; Liu, J.; Tetzlaff, W.; Paty, D.W.; Cynader, M.S. Biliverdin reductase, a major physiologic cytoprotectant, suppresses experimental autoimmune encephalomyelitis (2006), Free Radic. Biol. Med., 40, 960-967.
Organisms: Rattus norvegicus
Substrates and products: biliverdin + NAD(P)H + H+ -> bilirubin + NAD(P)+
Source tissue: astrocyte; macrophage; neuron; spinal cord (inflamed lesions, increased in rats with clinical autoimmune encephalomyelitis, also present in both white and gray matter)
Cloning: expression in SH-SY5Y cells
Application: medicine (BVR may represent a novel strategy for the treatment of multiple sclerosis and other oxidative stress-mediated diseases, treatment with BVR ameliorates both clinical and pathological signs of autoimmune encephalomyelitis more efficiently than treatments with traditional antioxidant enzymes)
Names used: BVR

Maines, M.D.; Miralem, T.; Lerner-Marmarosh, N.; Shen, J.; Gibbs, P.E. Human biliverdin reductase - a previously unknown activator of protein kinase C beta II (2007), J. Biol. Chem., 282, 8110-8122.
Organisms: Homo sapiens
Metals and ions: Mn2+
Activators (+): cobalt protoporphyrin (activates)
Localisation: membrane (role for the enzyme in intracellular traffic of protein kinase C betaII and its membrane translocation)
Variants: G17A (does not effectively bind ATP, hence kinase-dead, is not as effective as the wild-type in potentiating protein kinase C activity); V11A/V12A/V13A/V14A (not only fails to activate protein kinase C but also decreases its activity by 22%)
Cloning: into pcDNA3 and expressed in 293A cells pcDNA3, into pGEX4-T2 and expressed in Escherichia coli
Application: potential function in propagation of signals relayed through protein kinase C, binds to protein kinase C betaII, increases its phosphorylation, and is a substrate for the kinase, increases PMA-dependent c-fos activation and protein kinase C translocation to the membrane
Names used: BVR

Maines, M.D. New insights into biliverdin reductase functions: linking heme metabolism to cell signaling (2005), Physiology, 20, 382-389.
Organisms: Arabidopsis sp., Canis lupus familiaris, Cavia porcellus, Cyanidium caldarium, Gallus gallus, Homo sapiens, Mus musculus, Pan troglodytes, Rattus norvegicus, Sus scrofa, Takifugu rubripes, Xenopus sp.
Substrates and products: biliverdin + NAD(P)H -> bilirubin + NAD(P)+ [Xenopus sp.]; biliverdin + NAD(P)H + H+ -> bilirubin + NAD(P)+ [Cavia porcellus, Arabidopsis sp.]
Cofactors: NADH [Homo sapiens]; NADH (used at acidic pH) [Rattus norvegicus]; NADPH (used in the basic range) [Rattus norvegicus]
Metals and ions: Zn2+ [Homo sapiens]
Activators (+): cGMP (BVR localizes into the nucleus upon activation by cGMP) [Rattus norvegicus]; cytokine (induces BVR transcription) [Rattus norvegicus]; Ferredoxin [Arabidopsis sp.]; heme (upregulates BVR expression) [Homo sapiens]; hyperthermia (induces BVR transcription) [Rattus norvegicus]; oxidant (activates) [Homo sapiens, Rattus norvegicus]
Inhibitors (-): GATA1 (transcription factor GATA1 downregulates BVR expression) [Homo sapiens]; SH-reactive agent (34000 Da form extremely sensitive to, larger 68000 Da form lacks sensitivity to) [Rattus norvegicus]
Localisation: cytoplasm [Rattus norvegicus]; nucleus [Rattus norvegicus]
Source tissue: brain (abundantly expressed) [Rattus norvegicus]; kidney (abundantly expressed) [Rattus norvegicus]; larva [Xenopus sp.]; liver [Cavia porcellus]; liver (abundantly expressed) [Rattus norvegicus]; renal cell carcinoma cell (increased activity of BVR, but only in the presence of NADH) [Homo sapiens]; spleen (abundantly expressed) [Rattus norvegicus]; testis (sparingly expressed) [Rattus norvegicus]; thymus (sparingly expressed) [Rattus norvegicus]
Variants: changing C73 to alanine inactivates the enzyme, as it is involved in substrate/cofactor binding [Rattus norvegicus]; point mutation of residues that in BVR interact with the adenine nucleotide, all inactivate the enzyme, S149 essential for acitvity [Homo sapiens]
Molecular weight: 34000 Da (converted to a larger 68000 Da form when rats are treated with SH-reactive agents) [Rattus norvegicus]; 68000 Da [Rattus norvegicus]
Crystal structure: BVR-NADH complex, NH2-terminal domain in dinucleotide binding [Rattus norvegicus]
Application: BVR regualtes cellular levels of biliverdin, a potent gene regulator and determinant factor for dorsal axis development in Xenopus larva [Xenopus sp.]; interacts with the insulin receptor kinase domain, key factor in the MAPK pathway and the PI3K pathway as well as regulating PKC isoforms that link the two pathways, plays a role in the mechanism of insulin resistance [Homo sapiens]; regulates oxidative response and HO-1 expression [Rattus norvegicus]
Names used: BVR [Gallus gallus, Cavia porcellus, Cyanidium caldarium, Mus musculus, Homo sapiens, Rattus norvegicus, Sus scrofa, Canis lupus familiaris, Arabidopsis sp., Xenopus sp., Pan troglodytes, Takifugu rubripes]

Maines, M.D. Biliverdin reductase: PKC interaction at the cross-talk of MAPK and PI3K signaling pathways (2007), Antioxid. Redox Signal., 9, 2187-2195.
Organisms: Homo sapiens
Natural substrates and products: biliverdin IXalpha + NAD(P)H + H+ -> bilirubin + NAD(P)+
Substrates and products: casein + NAD(P)H -> ? (BVR functions as an serine/threonine kinase for casein); insulin-receptor substrate 1 + NAD(P)H -> ? (BVR functions as an serine/threonine kinase for insulin-receptor substrate 1); myelin basic protein + NAD(P)H -> ? (BVR functions as an serine/threonine kinase for myelin basic protein); protein kinase C-betaII + NAD(P)H -> ? (BVR functions as an serine/threonine kinase for protein kinase C-betaII)
Cofactors: NAD(P)H
Metals and ions: Mn2+ (required)
Activators (+): Co-protoporphyrin complex (activates); Fe-protoporphyrin complex (activates); Zn-protoporphyrin complex does not activate BVR
Names used: BVR

Tudor, C.; Lerner-Marmarosh, N.; Engelborghs, Y.; Gibbs, P.E.; Maines, M.D. Biliverdin reductase is a transporter of haem into the nucleus and is essential for regulation of HO-1 gene expression by haematin (2008), Biochem. J., 413, 405-416.
Organisms: Homo sapiens
Substrates and products: biliverdin + NAD(P)H + H+ -> bilirubin + NAD(P)+
Cofactors: NAD(P)H
Activators (+): BVR kinase activity is stimulated in the presence of double-stranded DNA fragments corresponding to HO-1 antioxidant and hypoxia response elements, as well as by haematin
Localisation: cytoplasm; nucleus (only kinase-competent BVR translocates to the nucleus)
Variants: C281A/C292A/C293A (mutant is defective for protein-protein-dependent interaction and haematin binding); G17A (mutant is defective for ATP binding)
Cloning: expressed in Escherichia coli and HeLa cells
Names used: BVR (BVR reduces biliverdin to the antioxidant bilirubin, functions as a kinase and as a transcription factor in the MAPK signalling cascade, as well as in the nuclear transport of haematin); BVR-A (isoform); BVR-B (isoform)

De Backer, O.; Lefebvre, R.A. Investigation of a possible interaction between the heme oxygenase/biliverdin reductase and nitric oxide synthase pathway in murine gastric fundus and jejunum (2008), Eur. J. Pharmacol., 590, 369-376.
Organisms: Mus musculus
Substrates and products: biliverdin + NAD(P)H + H+ -> bilirubin + NAD(P)+
Cofactors: NAD(P)H
Source tissue: gastric fundus; jejunum
Names used: BVR

Lerner-Marmarosh, N.; Miralem, T.; Gibbs, P.E.; Maines, M.D. Regulation of TNF-alpha-activated PKC-zeta signaling by the human biliverdin reductase: identification of activating and inhibitory domains of the reductase (2007), FASEB J., 21, 3949-3962.
Organisms: Homo sapiens
Substrates and products: biliverdin + NAD(P)H + H+ -> bilirubin + NAD(P)+
Cofactors: NAD(P)H
Cloning: expressed in HEK-293 cells
Names used: BVR

Gibbs, P.E.; Maines, M.D. Biliverdin inhibits activation of NF-kappaB: reversal of inhibition by human biliverdin reductase (2007), Int. J. Cancer, 121, 2567-2574.
Organisms: Homo sapiens
Substrates and products: biliverdin + NAD(P)H + H+ -> bilirubin + NAD(P)+; BVR is likely to affect the activation of nuclear factor kappaB both in its capacity as a reductase as well as a kinase
Cofactors: NAD(P)H
Activators (+): Tumor necrosis factor alpha
Localisation: nucleus
Cloning: expressed in HEK293A and MCF-7 cells
Names used: BVR

Zeng, R.; Yao, Y.; Han, M.; Zhao, X.; Liu, X.C.; Wei, J.; Luo, Y.; Zhang, J.; Zhou, J.; Wang, S.; Ma, D.; Xu, G. Biliverdin reductase mediates hypoxia-induced EMT via PI3-kinase and Akt (2008), J. Am. Soc. Nephrol., 19, 380-387.
Organisms: 
Substrates and products: Akt protein + NAD(P)H -> ? []; biliverdin + NAD(P)H + H+ -> bilirubin + NAD(P)+ []; phosphatidylinositol 3-kinase + NAD(P)H -> ? []
Source tissue: HK-2 cell []; kidney []
Names used: BVR []

Pachori, A.S.; Smith, A.; McDonald, P.; Zhang, L.; Dzau, V.J.; Melo, L.G. Heme-oxygenase-1-induced protection against hypoxia/reoxygenation is dependent on biliverdin reductase and its interaction with PI3K/Akt pathway (2007), J. Mol. Cell. Cardiol., 43, 580-592.
Organisms: Mus musculus
Substrates and products: biliverdin + NAD(P)H + H+ -> bilirubin + NAD(P)+; heme-oxygenase-1-dependent activation of Akt protein is in part mediated by BVR
Cofactors: NAD(P)H
Cloning: expression in H9C2 cell
Names used: BVR

Wu, B.; Liu, X.; Shen, J. Old biliverdin reductase: links to insulin resistance and may be a novel therapeutic target (2008), Med. Hypotheses, 71, 73-76.
Organisms: Homo sapiens
Substrates and products: biliverdin + NAD(P)H + H+ -> bilirubin + NAD(P)+; insulin receptor substrate 1 + NAD(P)H -> ?
Cofactors: NAD(P)H
Names used: BVR

Florczyk, U.M.; Jozkowicz, A.; Dulak, J. Biliverdin reductase: new features of an old enzyme and its potential therapeutic significance (2008), Pharmacol. Rep., 60, 38-48.
Organisms: Homo sapiens, Rattus norvegicus
Protein: BLVRB (P30043), BLVRA (P53004) [Homo sapiens]; Blvra (P46844) [Rattus norvegicus]
Substrates and products: biliverdin IXalpha + NAD(P)H + H+ => bilirubin IXalpha + NAD(P)+ (substrate of BVRA but not of BVRB isoform) [Rattus norvegicus, Homo sapiens]; insulin receptor substrate 1 + NAD(P)H -> ? (phosphorylates serine residues in insulin receptor substrate 1) [Rattus norvegicus, Homo sapiens]; biliverdin IXalpha is no substrate BVRB isoform [Homo sapiens]; biliverdin IXalpha is no substrate of BVRB isoform [Rattus norvegicus]; BVR has also serine/threonine/tyrosine kinase activity [Rattus norvegicus, Homo sapiens]; BVR is a substrate for insulin receptor tyrosine kinase [Rattus norvegicus, Homo sapiens]
Cofactors: NAD(P)H [Rattus norvegicus, Homo sapiens]
Localisation: caveola [Rattus norvegicus, Homo sapiens]; mitochondrial membrane [Rattus norvegicus, Homo sapiens]; nucleus (in the nucleus, BVR is a leucine zipper-like DNA binding protein and can act as a transcription factor for activator protein 1-regulated genes) [Rattus norvegicus, Homo sapiens]
Source tissue: HeLa cell [Homo sapiens]; kidney [Rattus norvegicus]
Subunits: monomer (1 * 21000, BVRB, SDS-PAGE) [Rattus norvegicus, Homo sapiens]; monomer (1 * 33500, BVRA, SDS-PAGE) [Rattus norvegicus, Homo sapiens]
Molecular weight: 21000 Da (BVRB, SDS-PAGE) [Rattus norvegicus, Homo sapiens]; 33500 Da (BVRA, SDS-PAGE) [Rattus norvegicus, Homo sapiens]
pH optimum: 6.7 (optimal pH value for NADH as cofactor) [Rattus norvegicus, Homo sapiens]; 8.7 (optimal pH value for NADPH as cofactor) [Rattus norvegicus, Homo sapiens]
Names used: BVRA (isoform) [Rattus norvegicus, Homo sapiens]; BVRB (isoform, predominant during fetal development) [Rattus norvegicus, Homo sapiens]

Lerner-Marmarosh, N.; Miralem, T.; Gibbs, P.E.; Maines, M.D. Human biliverdin reductase is an ERK activator; hBVR is an ERK nuclear transporter and is required for MAPK signaling (2008), Proc. Natl. Acad. Sci. USA, 105, 6870-6875.
Organisms: Homo sapiens
Substrates and products: biliverdin + NAD(P)H + H+ -> bilirubin + NAD(P)+; Elk-1 protein + NAD(P)H -> ?; extracellular signal-regulated kinase 1 + NAD(P)H -> ?; extracellular signal-regulated kinase 2 + NAD(P)H -> ?; mitogen-activated protein kinase kinase 1 + NAD(P)H -> ?
Cofactors: NAD(P)H
Localisation: cytoplasm; nucleus
Source tissue: HEK-293A cell
Names used: BVR

Young, S.C.; Storm, M.V.; Speed, J.S.; Kelsen, S.; Tiller, C.V.; Vera, T.; Drummond, H.A.; Stec, D.E. Inhibition of biliverdin reductase increases angiotensin II-dependent superoxide levels in cultured renal tubular epithelial cells (2009), Am. J. Physiol. Regul. Integr. Comp. Physiol., 297, R1546-R1553.
Organisms: Mus musculus
Natural substrates and products: bilirubin + NAD(P)+ <=> biliverdin + NAD(P)H + H+
Cofactors: NADPH
Inhibitors (-): siRNA
Expression: down-regulated (treatment of cultured TALH or IMCD-3 cells with BVR siRNA, 50 or 100 nM, results in an 80% decrease in the level of BVR protein)
Source tissue: IMCD-3 cell; TALH cell
Names used: biliverdin reductase; BVR

Wegiel, B.; Baty, C.J.; Gallo, D.; Csizmadia, E.; Scott, J.R.; Akhavan, A.; Chin, B.Y.; Kaczmarek, E.; Alam, J.; Bach, F.H.; Zuckerbraun, B.S.; Otterbein, L.E. Cell surface biliverdin reductase mediates biliverdin-induced anti-inflammatory effects via phosphatidylinositol 3-kinase and Akt (2009), J. Biol. Chem., 284, 21369-21378.
Organisms: Homo sapiens, Mus musculus
Natural substrates and products: bilirubin + NADP+ <=> biliverdin + NADPH + H+ [Mus musculus, Homo sapiens]
Cofactors: NADPH [Mus musculus, Homo sapiens]
Inhibitors (-): siRNA [Homo sapiens, Mus musculus]
Expression: up-regulated (bacterial endotoxin, lipopolysaccharide, initiates an inflammatory response in macrophages coming along with a rapid increase in BVR surface expression) [Mus musculus, Homo sapiens]
Localisation: plasma membrane (external plasma membrane) [Mus musculus, Homo sapiens]
Source tissue: macrophage [Mus musculus]; RAW-264.7 cell [Mus musculus]
Post-translational modification: phosphoprotein [Mus musculus, Homo sapiens]
Variants: E47A (mutant, does affect the edge of the beta2 strand of substrate and cofactor binding in the pocket, which likely influences the strength of their interaction with BVR) [Mus musculus]; E97A (mutant, data strongly support this site as important for conversion of biliverdin to bilirubin and for transmission of signaling by BVR) [Mus musculus]; Y198F (mutant, phosphorylation site) [Homo sapiens]
Cloning: into the vector pcDNA3.1 [Mus musculus, Homo sapiens]
Names used: biliverdin reductase A [Mus musculus, Homo sapiens]; BVR [Mus musculus, Homo sapiens]

Maghzal, G.J.; Leck, M.C.; Collinson, E.; Li, C.; Stocker, R. Limited role for the bilirubin-biliverdin redox amplification cycle in the cellular antioxidant protection by biliverdin reductase (2009), J. Biol. Chem., 284, 29251-29259.
Organisms: Homo sapiens
Natural substrates and products: bilirubin + NADP+ <=> biliverdin + NADPH + H+
Cofactors: NADPH
Inhibitors (-): siRNA
Specific activity: 0.0001 µmol/min/mg (HeLa cells transfected with BVR-targeted RNAi); 0.00035 µmol/min/mg (BVR activity in HeLa cells, control); 0.00075 µmol/min/mg (HeLa cells transfected with pcDNA3-BVR, overexpression of BVR)
Source tissue: HeLa cell; Hep-G2 cell
pH optimum: 7.3 (activity assay)
Temperature optimum: 37 °C (activity assay)
Cloning: into the pGEM-T easy vector, subcloned into the vectors pcDNA3 and pESC-LEU
Names used: biliverdin reductase; BVR

Gafvels, M.; Holmstroem, P.; Somell, A.; Sjoevall, F.; Svensson, J.O.; Stahle, L.; Broome, U.; Stal, P. A novel mutation in the biliverdin reductase-A gene combined with liver cirrhosis results in hyperbiliverdinaemia (green jaundice) (2009), Liver Int., 29, 1116-1124.
Organisms: Homo sapiens
Natural substrates and products: bilirubin + NADP+ <=> biliverdin + NADPH + H+
Cofactors: NADPH
Localisation: cytoplasm
Source tissue: blood
Variants: R18Stop (heterozygous nonsense mutation predicted to truncate the protein N-terminally to the active site tyrosine 97, discovered in nucleotide 52 of exon I of the DNA isolated from a hyperbiliverdinaemic patient)
Application: medicine (hyperbiliverdinaemia, green jaundice, with green plasma and urine may be caused by a genetic defect in the BVR-A gene in conjunction with decompensated liver cirrosis)
Names used: biliverdin reductase

Warnasooriya, S.N.; Montgomery, B.L. Detection of spatial-specific phytochrome responses using targeted expression of biliverdin reductase in Arabidopsis (2009), Plant Physiol., 149, 424-433.
Organisms: Rattus norvegicus
Protein: Blvra (P46844)
Cloning: using the vector pBIB-KAN a plant transformation vector, containing the CAB3 promoter, a chloroplast targeting sequence and the BVR gene, is constructed, using pMON672 leads to a similar construct containing the MERI5 promoter
Purification: protein extracts of transgenic Arabidopsis thaliana plants are prepared
Names used: biliverdin IXalpha reductase; biliverdin reductase; BVR

Perez, M.J.; Castano, B.; Jimenez, S.; Serrano, M.A.; Gonzalez-Buitrago, J.M.; Marin, J.J. Role of vitamin C transporters and biliverdin reductase in the dual pro-oxidant and anti-oxidant effect of biliary compounds on the placental-fetal unit in cholestasis during pregnancy (2008), Toxicol. Appl. Pharmacol., 232, 327-336.
Organisms: Homo sapiens, Rattus norvegicus
Protein: BLVRA (P53004) [Homo sapiens]
Natural substrates and products: bilirubin + NADP+ <=> biliverdin + NADPH + H+ [Rattus norvegicus, Homo sapiens]
Cofactors: NADPH [Rattus norvegicus, Homo sapiens]
Expression: up-regulated (in fetal liver and maternal liver and placenta ursodeoxycholic acid up-regulates biliverdin-IX reductase) [Rattus norvegicus]; up-regulated (in HepG2 and JAr cells taurocholic acid and ursodeoxycholic acid up-regulate biliverdin-IX reductase) [Homo sapiens]
Localisation: cytoplasm [Rattus norvegicus, Homo sapiens]
Source tissue: Hep-G2 cell [Homo sapiens]; JAR cell [Homo sapiens]; liver [Rattus norvegicus]; placenta [Rattus norvegicus]
Names used: biliverdin IXalpha reductase [Rattus norvegicus, Homo sapiens]; biliverdin reductase [Rattus norvegicus, Homo sapiens]; BVR [Rattus norvegicus, Homo sapiens]

Kapitulnik, J.; Maines, M.D. Pleiotropic functions of biliverdin reductase: cellular signaling and generation of cytoprotective and cytotoxic bilirubin (2009), Trends Pharmacol. Sci., 30, 129-137.
Organisms: Homo sapiens
Natural substrates and products: bilirubin + NADP+ <=> biliverdin + NADPH + H+
Cofactors: NADPH
Inhibitors (-): siRNA
Localisation: membrane
Post-translational modification: phosphoprotein
Subunits: dimer (hBVR in dimeric form binds to DNA)
Molecular weight: 36000 Da
Application: medicine (data gathered to date have identified the potential utility of hBVR in modulating cell signaling and the wide range of functions that are regulated by protein kinases that include growth, differentiation, gene transcription and metabolism, regulation of glucose uptake, induction of HO-1, and cytokine and Toll-like receptor signaling are potential target candidates for hBVR-based therapeutic strategies)
Names used: biliverdin reductase; BVR; hBVR

Florczyk, U.; Golda, S.; Zieba, A.; Cisowski, J.; Jozkowicz, A.; Dulak, J. Overexpression of biliverdin reductase enhances resistance to chemotherapeutics (2010), Cancer Lett., 300, 40-47.
Organisms: Homo sapiens
Protein: BLVRA (P53004)
Natural substrates and products: bilirubin + NAD+ <=> biliverdin + NADH + H+; bilirubin + NADP+ <=> biliverdin + NADPH + H+
Cofactors: NAD+; NADH; NADP+; NADPH
Function: the BVR activity and expression is not affected by MAP kinase inhibitors, overview; physiological function (biliverdin reductase converts biliverdin to bilirubin. Additionally, acting as a transcription factor and possessing a capacity of a serine/threonine kinase, it may modulate signaling pathways. BVR exhibits cytoprotection, important role of PKCa/b kinase in BVR-mediated improvement in cell survival)
Expression: up-regulated (doxycycline dose-dependently induces BVR gene expression at the level of mRNA as well as a protein, and BVR activity in genetically modified NIH 3T3 fibroblasts)
Source tissue: HaCaT cell; keratinocyte
pH optimum: 6.7 (with cofactor NADH); 8.7 (with cofactor NADPH)
Temperature optimum: 37 °C (assay at)
Cloning: reversible overexpression of BVR in mouse fibroblasts, doxycycline-dependent overexpression of BVR in NIH 3T3 BVR-Tet-On cells confers protection against cytotoxic drugs cisplatin and doxorubicin
Names used: biliverdin reductase A; BVR; BVRA

Mancuso, C.; Barone, E. The heme oxygenase/biliverdin reductase pathway in drug research and development (2009), Curr. Drug Metab., 10, 579-594.
Organisms: Homo sapiens, Rattus norvegicus
Natural substrates and products: bilirubin + NAD+ <=> biliverdin + NADH + H+ [Homo sapiens, Rattus norvegicus]; bilirubin + NADP+ <=> biliverdin + NADPH + H+ [Homo sapiens, Rattus norvegicus]; the enzyme shows dual cofactor- and pH-dependency in activity [Homo sapiens, Rattus norvegicus]
Cofactors: the enzyme shows dual cofactor- and pH-dependency in activity [Homo sapiens, Rattus norvegicus]; NAD+ [Homo sapiens, Rattus norvegicus]; NADH [Homo sapiens, Rattus norvegicus]; NADP+ [Homo sapiens, Rattus norvegicus]; NADPH [Homo sapiens, Rattus norvegicus]
Inhibitors (-): bilirubin (inhibits the enzyme in a feedback regulation system, biliverdin inhibits the heme oxygenase activity, overview) [Homo sapiens]
Function: metabolism (the heme oxygenase/biliverdin reductase axis is the main metabolic pathway for heme degradation. Activation during stress results in increased heme degradation and acceleration of biliverdin transformation to bilirubin) [Homo sapiens]; metabolism (the heme oxygenase/biliverdin reductase axis is the main metabolic pathway for heme degradation. Activation suirng stress results in increased heme degradation and acceleration of biliverdin transformation to bilirubin) [Rattus norvegicus]; pharmacodynamics of the heme oxygenase/biliverdin reductase system, overview [Homo sapiens]; physiological function (BV reductase regulates cell growth and apoptosis, its knockdown increases apoptosis. The BVR also phosphorylates the insulin receptor substrate 1, IRS-1, on serine residues preventing its phosphorylation by insulin receptor, which represent a physiological mechanism for increasing glucose uptake. And BVR is a nuclear transporter of ERK1/2 with metabolic regulatory role) [Homo sapiens, Rattus norvegicus]
Expression: BVR expression is unaffected by heat shock [Homo sapiens]; up-regulated (BVR is induced by lipopolysaccharides and bromobenzene at a post-transcriptional level) [Homo sapiens]
Localisation: cytosol [Homo sapiens, Rattus norvegicus]
Source tissue: brain (BVR expression patterns, overview) [Homo sapiens]; brain (co-expression with heme oxygenases HO-1 and HO-2, BVR expression patterns, overview) [Rattus norvegicus]; brain cortex [Rattus norvegicus]; cerebellum [Rattus norvegicus]; hippocampus [Rattus norvegicus]; the BVR activity progressively increases after birth and reaches adult levels by postpartum day 28 [Rattus norvegicus]; neuron [Rattus norvegicus]; substantia nigra [Rattus norvegicus]
pH optimum: the enzyme shows dual cofactor- and pH-dependency in activity [Homo sapiens, Rattus norvegicus]; 6.8 (with NADH) [Homo sapiens]; 8.7 (with NADPH) [Homo sapiens]
Names used: BV reductase [Homo sapiens, Rattus norvegicus]; BVR [Homo sapiens, Rattus norvegicus]

Maines, M.D. Potential application of biliverdin reductase and its fragments to modulate insulin/IGF-1/MAPK/PI3-K signaling pathways in therapeutic settings (2010), Curr. Drug Targets, 11, 1586-1594.
Organisms: Homo sapiens
Natural substrates and products: bilirubin-IXa + NAD+ -> biliverdin-IXa + NADH + H+; bilirubin-IXa + NADP+ -> biliverdin-IXa + NADPH + H+
Cofactors: NAD+; NADH; NADP+; NADPH
Function: bilirubin is an important component of cellular defense mechanisms with cytoprotective features; physiological function (BVR is required for heme degradation. BVR plays a role in bile pigment metabolism, in cell protection, and in signal transduction, detailed overview. BVR reverses the inhibitory effect of biliverdin on PKC enzymes)
Expression: up-regulated (in HEK-293A cells, hypoxia modestly increases BVR mRNA levels)
Source tissue: Hep-G2 cell; liver; renal carcinoma cell (shows increased BVR level)
Variants: R18Stop (a naturally occuring mutation of BVR leading to a severely truncated enzyme, liver cirrhosis and death)
Application: medicine (therapeutic potential of human BVR and human HVR-based peptides by affecting the MAPK signaling pathways, overview)
Names used: BVR

Ding, B.; Gibbs, P.E.; Brookes, P.S.; Maines, M.D. The coordinated increased expression of biliverdin reductase and heme oxygenase-2 promotes cardiomyocyte survival: a reductase-based peptide counters beta-adrenergic receptor ligand-mediated cardiac dysfunction (2010), FASEB J., 25, 301-313.
Organisms: Homo sapiens, Rattus norvegicus
Protein: Sprague-Dawley rats [Rattus norvegicus]
Natural substrates and products: bilirubin + NAD+ <=> biliverdin + NADH + H+ [Homo sapiens, Rattus norvegicus]; bilirubin + NADP+ <=> biliverdin + NADPH + H+ [Homo sapiens, Rattus norvegicus]; BVR is an S/T/Y kinase [Homo sapiens, Rattus norvegicus]
Cofactors: NAD+ [Homo sapiens, Rattus norvegicus]; NADH [Homo sapiens, Rattus norvegicus]; NADP+ [Homo sapiens, Rattus norvegicus]; NADPH [Homo sapiens, Rattus norvegicus]
Function: isoproterenol, ISO, stimulation of BVR levels enhances the stability of heme oxygenase 2, HO-2. Interaction between HO-2 and BVR is a survival factor for cardiomyocytes during ISO stimulation [Homo sapiens]; physiological function (blockage of BVR protein expression by retroviral siBVR inhibits the HO-2 protein induction but not vice versa) [Rattus norvegicus]; physiological function (coordinated increased expression of biliverdin reductase and heme oxygenase-2 promotes cardiomyocyte survival, a reductase-based peptide counters beta-adrenergic receptor ligand-mediated cardiac dysfunction) [Homo sapiens]
Expression: up-regulated (induction of BVR and HO-2 is mediated by the cAMP-PKA pathway and isoproterenol, overview) [Rattus norvegicus]; up-regulated (induction of BVR and HO-2 is mediated by the cAMP-PKA pathway and isoproterenol, overview. The beta-adrenergic antagonist propranolol only slightly induces BVR expression in HEK-293A cells) [Homo sapiens]
Source tissue: cardiomyocyte [Rattus norvegicus]; heart [Rattus norvegicus]
Variants: inhibition of isoproterenol-induced expression of BVR using siBVR [Homo sapiens]
pH optimum: 6.7 (assay at) [Homo sapiens]
Temperature optimum: 25 °C (assay at) [Homo sapiens]
Cloning: expression in HEK-293A cells [Homo sapiens]
Application: medicine (finding that BVR and HO-2 levels, myocyte apoptosis, and contractile function of the heart can be modulated by small human BVR-based peptides offers a promising therapeutic approach for treatment of cardiac dysfunctions) [Homo sapiens]
Names used: BVR [Homo sapiens, Rattus norvegicus]

Jansen, T.; Hortmann, M.; Oelze, M.; Opitz, B.; Steven, S.; Schell, R.; Knorr, M.; Karbach, S.; Schuhmacher, S.; Wenzel, P.; Muenzel, T.; Daiber, A. Conversion of biliverdin to bilirubin by biliverdin reductase contributes to endothelial cell protection by heme oxygenase-1-evidence for direct and indirect antioxidant actions of bilirubin (2010), J. Mol. Cell. Cardiol., 49, 186-195.
Organisms: Homo sapiens
Natural substrates and products: bilirubin + NAD+ <=> biliverdin + NADH + H+; bilirubin + NADP+ <=> biliverdin + NADPH + H+
Cofactors: NAD+; NADH; NADP+; NADPH
Inhibitors (-): since no specific inhibitors for BVR are known, siRNA is used to silence the BVR gene in primary endothelial cells and accordingly suppress its activity
Function: metabolism (BVR is part of the heme oxygenase protection system, overview); bilirubin is a superior antioxidant in isolated mitochondria and neutrophils as compared to biliverdin, overview. XO-derived superoxide is decreased in a concentration-dependent fashion by bilirubin whereas biliverdin has no inhibitory effect and even significantly increases the signal pointing towards pro-oxidative effects; physiological function (the significant effect of biliverdin on decrease in extracellular oxidative stress in BVR-deficient cells may be related to direct scavenging of extracellular reactive oxygen and nitrogen species by biliverdin)
Localisation: mitochondrion
Source tissue: endothelial cell; neutrophil; umbilical vein endothelial cell
Variants: since no specific inhibitors for BVR are known, siRNA is used to silence the BVR gene in primary endothelial cells and accordingly suppress its activity
Names used: BVR

Goven, D.; Boutten, A.; Lecon-Malas, V.; Marchal-Somme, J.; Soler, P.; Boczkowski, J.; Bonay, M. Induction of heme oxygenase-1, biliverdin reductase and H-ferritin in lung macrophage in smokers with primary spontaneous pneumothorax: role of HIF-1alpha (2010), PLoS ONE, 5, e10886.
Organisms: Homo sapiens
Function: metabolism (HIF-1alpha regulates the expression of BVR and other enzymes involved in oxidative stress response in lung macrophages, overview); physiological function (primary spontaneous pneumothorax, PSP, in smokers is associated with lung macrophage oxidative stress. The response to this condition involves HIF-1alpha-mediated induction of HO-1, BVR and H-ferritin. Cigarette smoke is a risk factor of recurrence of the disease, overview)
Expression: up-regulated (oxidative stress induces HO-1, BVR and H-ferritin in lung macrophages, this is involved in development of primary spontaneous pneumothorax disease, overview. HIF-1alpha siRNA transfection completely abrogated the increased HO-1, BVR and H-ferritin mRNA levels); up-regulated (increased expression in macrophages of primary spontaneous pneumothorax of smokers compared to non-smokers)
Source tissue: lung; macrophage (lung); macrophage (increased expression in macrophages of primary spontaneous pneumothorax of smokers compared to non-smokers)
Names used: biliverdin reductase; BVR